Pathway figure: Cellular mechanisms, signaling pathways, and potential therapeutic targets in TRALI
Paper: Transfusion‐Related Acute Lung Injury: from Mechanistic Insights to Therapeutic Strategies. Xiaobin Fang, et al. Adv Sci (Weinh). 2025 Mar;12(11). PMC11923913, F7
Automatic matches of the figure's words to Homo sapiens gene names (unchecked): CD40, ROBO4, CXCR4, HMGB1

Caption: Cellular mechanisms, signaling pathways, and potential therapeutic targets in TRALI. The pathogenesis involves immune responses to immunogenic blood product components, with key pathways including inflammation, neutrophil activation, and endothelial dysfunction. Based on these molecular and pathway insights, therapeutic strategies focus on removing immunogenic components of exogenous blood products, modulating inflammation, and targeting neutrophils and endothelial cells. Emerging therapies, such as those targeting reactive oxygen species (ROS), intravenous immunoglobulin (IVIG), and osteopontin, are in preclinical stages
